Type: protein
Organism: Homo sapiens

Curated causal relations that act on it:
1. AKT1 (RAC-alpha serine/threonine-protein kinase) up-regulates the activity of [this protein] by phosphorylation.
  Evidence (PMID 27515126; Homo sapiens): Consistently, [this protein] phosphorylation was effectively decreased by Akt1 knockdown and was completely eliminated by the depletion of both Akt1 and Akt2, suggesting that [this protein] is phosphorylated primarily by Akt1 and that Akt2 seemed to contribute to [this protein] phosphorylation as a supplementary kinase in myoblasts (XREF_FIG). In this study, [this protein] was more efficiently targeted by Akt1 in myoblasts.
2. CDK2 (Cyclin-dependent kinase 2) up-regulates the activity of [this protein] by phosphorylation at Thr555 (LSPSVLTtPSKIEPM); acting in CyclinE/CDK2.
  Evidence (PMID 11238922; Homo sapiens, U2-OS cell): [this protein] bound to and was phosphorylated by cyclin a- and e-cdk2 in vitrohira became phosphorylated on threonine 555 in s phase when cyclin-cdk2 kinases are active.ectopic expression of [this protein] in cells caused arrest in s phase and this is consistent with the notion that it is a cyclin-cdk2 substrate that has a role in control of the cell cycle.
3. CyclinE/CDK2 (complex: CCNE2, CDK2) up-regulates [this protein] by phosphorylation at Thr555 (LSPSVLTtPSKIEPM).
  Evidence (PMID 11238922; Homo sapiens): [this protein] bound to and was phosphorylated by cyclin a- and e-cdk2 in vitrohira became phosphorylated on threonine 555 in s phase when cyclin-cdk2 kinases are active.ectopic expression of [this protein] in cells caused arrest in s phase and this is consistent with the notion that it is a cyclin-cdk2 substrate that has a role in control of the cell cycle.

Regulated entity: HIRA
Identifier: P54198
Protein name: Protein HIRA